Curated chemical-gene interactions, Comparative Toxicogenomics Database
Organism: Mus musculus

The compound results in increased activity of protein:
- Taar1 (PMID 19725810)

Interactions in context:
- [the compound results in increased activity of TAAR1 protein] which results in increased abundance of Cyclic AMP (PMID 19725810)

Compound: Methoxydimethyltryptamines (MeSH D008732)
